6(hydroxymethyl)-1,4-anthracenedione
Mus musculus, Comparative Toxicogenomics Database, MeSH C530630

6(hydroxymethyl)-1,4-anthracenedione results in increased activity of protein:
- Casp2, Casp3, Casp8, Casp9 (PMID 17912452)

6(hydroxymethyl)-1,4-anthracenedione results in increased cleavage of protein:
- Parp1 (PMID 17912452)

Effects on cell and tissue processes:
- 6(hydroxymethyl)-1,4-anthracenedione analog results in increased apoptotic DNA fragmentation, in Lung, Cell Line, Tumor (PMID 17912452)
- 6(hydroxymethyl)-1,4-anthracenedione results in decreased cell population proliferation, in Lung, Cell Line, Tumor (PMID 17912452)
- [6(hydroxymethyl)-1,4-anthracenedione co-treated with Calcium] affects mitochondrial calcium ion homeostasis, in Liver, Mitochondria (PMID 17912452)
